pppGp-his-tRNAs (cpd28531) in ModelSEED biochemistry

formula C15H19N5O23P5R2, charge -5; SMILES *OP(=O)([O-])O[C@H]1[C@@H](O)[C@H](*)O[C@@H]1COP(=O)([O-])O[C@H]1[C@@H](O)[C@H](n2cnc3c(=O)[nH]c(N)nc32)O[C@@H]1COP(=O)([O-])OP(=O)([O-])OP(=O)([O-])O

Synonyms: 5'-triphospho-guanosine-ribonucleotide-[tRNAHis]

MetaCyc pppGp-his-tRNAs

Formed in:
- ATP + GTP + H+ + p-his-tRNAS <=> PPi + AMP + pppGp-his-tRNAs (rxn22954, EC 2.7.7.79)
- GTP + App-his-tRNAs <=> AMP + H+ + pppGp-his-tRNAs (rxn22956, EC 2.7.7.79)
Consumed in:
- H2O + pppGp-his-tRNAs <=> PPi + 2 H+ + 5'-phospho-guanosine-ribonucleotide-[tRNAHis] (rxn57971)